LNnT biosynthesis model in B
Modular pathway engineering of key precursor supply pathways for lacto-N-neotetraose production in Bacillus subtilis. Xiaomin Dong, et al. Biotechnol Biofuels. 2019;12:212. PMC6732834, F1

LNnT biosynthesis model in B. subtilis. black-colored arrows with dash line indicate several steps in the pathway. Green-colored arrows indicate the enhancing expressing of genes. Red-colored arrows indicate the deletion of genes. Pink-colored arrows indicate the construction of LNnT synthesis pathway. PEP, phosphoenolpyruvic acid; Pyr, pyruvate; G6P, glucose-6-phosphate; F6P, fructose-6-phosphate; GlcN-6-P, glucosamine-6-phosphate; GlcN-1-P, glucosamine-1-phosphate; GlcNAc-1P, N-acetylglucosamine-1-phosphate; UDP-GlcNAc, UDP-N-acetyglucosamine; Glc-1P, glucose-1-phosphate; UDP-Glc, UDP-glucose; UDP-GlcA, UDP-glucuronate; UDP-Gal, UDP-galactose; LNTII, Lacto-N-triose II; LNnT, Lacto-N-neotetraose. pgi, encoding glucose-6-phosphate isomerase; glmS, encoding glucosamine-6-phosphate synthase; glmM, encoding phosphoglucosamine mutase; glmU, encoding N-acetylglucosamine-1-phosphate uridyltransferase/glucosamine-1-phosphate acetyltransferase; nagBA, encoding glucosamine-6-phosphate deaminase 1; nagBB, encoding glucosamine-6-phosphate deaminase 2; pgcA, encoding phosphoglucomutase; gtaB, encoding UTP-glucose-1-phosphate uridylyltransferase; galE, encoding UDP-glucose 4-epimerase; tuaD, UDP-glucose 6-dehydrogenase; lacY, lactose permease; lgtA, β-1,3-N-acetylglucosaminyltransferase; lgtB, β-1,4-galactostltransferase; : Glucose; : N-acetylglucosamine; : Galactose

Possible Homo sapiens genes, matched automatically to the figure's text: NDUFA6, NDUFA5, GALE, GLC1P, BGN, GPI, PGPEP1
